MNXR121323: reaction in the MetaNetX namespace

Reaction: dTDP-3-amino-4-dehydro-2,3,6-trideoxy-beta-L-glucose (MNXM1100436) + H(+) (MNXM1) + NADPH (MNXM738702) = NADP(+) (MNXM5) + dTDP-beta-L-daunosamine (MNXM7336)
Mass and charge balanced.
EC numbers: 1.1.1

The same reaction in each source database:
- MetaCyc RXN-18003: dTDP-L-daunosamine + NADP+ <= dTDP-3-amino-4-dehydro-2,3,6-trideoxy-beta-L-glucose + NADPH + H+
- ModelSEED rxn47610: NADP + dTDP-beta-L-daunosamine = NADPH + H+ + dTDP-3-amino-4-dehydro-2,3,6-trideoxy-beta-L-glucose
